Insulin/PI3K/AKT signaling interactions with mTOR
The mTOR Pathway: A Common Link Between Alzheimer’s Disease and Down Syndrome. Abigail J. Wohlfert, et al. J Clin Med. 2024 Oct;13(20). PMC11508835, F2

Insulin/PI3K/AKT signaling interactions with mTOR. Red shapes indicate genes/proteins discussed in the text. Created with BioRender.com. Adapted from https://www.genome.jp/pathway/hsa04150 (accessed on 30 January 2024)

Text mining of the figure suggests these Homo sapiens genes: GSK3B, TSC1, TSC2, RHEB, TBC1D7, MAPK1, CHUK, MAP2K1, RAF1, PDPK1, HRAS, GRB2, SOS1, PTEN, IGF1, IRS1, GRB10
